# Glycine regulon

Organism: Burkholderia phymatum STM815
Source: RegPrecise 3
Regulator type: RNA regulatory element
Size: 3 genes in 1 operons
Method: comparative genomics reconstruction; positions are relative to the first gene's start codon

Regulated operons:
- gcvT-gcvH-gcvP. Element: CGCACGCGTCGGGAG... at -380 (score 44.3); TTTCGCACTCTGGAG... at -221 (score 33.1). Genes: gcvT (Bphy_3003): Aminomethyltransferase (glycine cleavage system T protein) (EC 2.1.2.10); gcvH (Bphy_3004): Glycine cleavage system H protein; gcvP (Bphy_3005): Glycine dehydrogenase [decarboxylating] (glycine cleavage system P protein) (EC 1.4.4.2).

Biological process: Glycine metabolism
Effector: Glycine
Regulator family: RF00504
Regulog: Glycine - Burkholderia
